T-box(Thr) regulon
Clostridium beijerincki NCIMB 8052, RegPrecise 3

Biological process: Amino acid metabolism
Effector: Thr-tRNA
Regulator family: RF00230
Regulog: T-box(Thr) - Clostridiaceae
Regulator type: RNA regulatory element
Size: 2 genes in 2 operons
Method: comparative genomics reconstruction; positions are relative to the first gene's start codon

Regulated operons:
Operon thrZ
  Element: TTTTTAGGCAATGAA... at -394 (score 104.3)
  thrZ (Cbei_3206): Threonyl-tRNA synthetase (EC 6.1.1.3)
Operon thrS
  Element: AATAAACACGTTGAT... at -394 (score 56.2)
  thrS (Cbei_0293): Threonyl-tRNA synthetase (EC 6.1.1.3)
